Schematic model illustrating O‐GlcNAc pathway and influence of glucose and O‐GlcNAcylation on chondrogenic differentiation
O‐GlcNAcylation: a bridge between glucose and cell differentiation. Chao Sun, et al. J Cell Mol Med. 2016 May;20(5):769-781. PMC4831356, F1

A schematic model illustrating O‐GlcNAc pathway and influence of glucose and O‐GlcNAcylation on chondrogenic differentiation. Glucose synthesizes UDP‐GlcNAc by HBP. O‐GlcNAc pathway consists of transfer and removal of O‐GlcNAc by OGT and OGA. Glucose decreases PKC activity with O‐GlcNAcylation by HBP, thus down‐regulating the expression of TGFβRII in cell pellets. The reduced TGFβRII expression results in decreased TGF‐β signalling upon the activation of TGF‐β ligand, further leading to reduced chondrogenesis.

Possible Homo sapiens genes, matched automatically to the figure's text: SMAD2, SMAD3, SMAD7, SMAD4, OGT, OGA
